Gdi2: innate immunity interactions
Curated in InnateDB. Organism: Mus musculus.

Eed interacts with Gdi2 (physical association). coimmunoprecipitation, stem cell, embryo, PMID 24457600; affinity chromatography technology, PMID 24457600